A KEGG ortholog group

## Functional classification
  KEGG Orthology (KO) > Brite Hierarchies > Protein families: metabolism > Peptidases and inhibitors
  Peptidases and inhibitors > Aspartic peptidases > Family A22: presenilin family

The ortholog described above: minor histocompatibility antigen H13
KEGG ortholog K09595
Symbol: HM13
EC: 3.4.23.-

## Genes in model organisms
  Homo sapiens (human): HM13
  Mus musculus (house mouse): H13
  Drosophila melanogaster (fruit fly): Spp
  Caenorhabditis elegans (nematode): imp-2
  Saccharomyces cerevisiae (budding yeast): YPF1
  Arabidopsis thaliana (thale cress): SPP
  Rattus norvegicus (rat): Hm13
  Danio rerio (zebrafish): hm13
  Schizosaccharomyces pombe (fission yeast): ypf1
  Oryza sativa japonica (Japanese rice): IMP

## Cross-references
  GO: 0042500
  TC: 1.A.54.3.4

## References
  Weihofen A et al. Identification of signal peptide peptidase, a presenilin-type aspartic protease. Science 296:2215-8 (2002) PMID:12077416
